One subsystem of iAM_Pv461, a genome-scale metabolic model of Plasmodium vivax Sal-1: 2 reactions and 2 genes.
The model file names no subsystems; reactions are grouped by the subsystem or pathway that their identifiers have in BiGG, VMH, KEGG or MetaCyc, so a group may be only a fragment of its pathway.

1. Superoxide dismutase, EC 1.15.1.1
   2 H+ + 2 Superoxide anion → Hydrogen peroxide + O2  (cytosol)
   Genes: PVX_123030
   Rhea 20696, 20699; KEGG R00275; MetaNetX MNXR104498

2. Superoxide dismutase, EC 1.15.1.1
   2 H+ + 2 Superoxide anion → Hydrogen peroxide + O2  (mitochondria)
   Genes: PVX_114290
   Rhea 20696, 20699; KEGG R00275; MetaNetX MNXR104498

Genes: PVX_123030, PVX_114290

Subsystem: ROS Detoxification